Pathway figure: General scheme of SpvB-mediated bacterial translocation during Salmonella infection
Paper: Salmonella Effector SpvB Disrupts Intestinal Epithelial Barrier Integrity for Bacterial Translocation. Lanqing Sun, et al. Front Cell Infect Microbiol. 2020;10:606541. PMC7773751, F7
Text mining of the figure suggests these Homo sapiens genes: PRKCA, PRKCE, PRKCG, PRKCH, PRKCQ, PRKCB, PRKCD, PRKCI, PRKCZ, PRKD3, CDH1, CCL16

Caption: General scheme of SpvB-mediated bacterial translocation during Salmonella infection. Salmonella effector SpvB released into the intestinal epithelial cell could lead to F-actin rearrangement and suppression of PKC signaling pathway, which contributes to the cellular redistribution of Claudin-1, Occludin and E-cadherin junctional proteins. This SpvB-mediated dysfunction of intestinal epithelial barrier integrity thereby facilitates bacterial translocation via the paracellular route to promote Salmonella systemic dissemination. AJ, adherens junction; AJC, apical junctional complex; IEC, intestinal epithelial cells; PKC, protein kinase C; SCV, Salmonella-containing vacuole; TJ, tight junction.
